Pathway figure: MRNA expression of different signaling pathway genes
Paper: The molecule events expression of TGF-β/Smad signaling pathway in morphological and structural developmental characteristics of gonads in goose embryos. Xianou Fu, et al. Poult Sci. 2025 Feb;104(2). PMC11786765, F7
Automatic matches of the figure's words to Homo sapiens gene names (unchecked): LEF1, WNT4, SMAD2, SMAD3, SMAD4

Caption: The mRNA expression of different signaling pathway genes. The expression of the TGF-βRI, TGF-βRII, SMAD2,SMAD3,LEF1 and β-catenin genes in Jilin white geese gonads during embryonic stages
